Regulated operon: yfmG
Species: Bacillus subtilis 168
Database: DBTBS 4.1

Genes
Genes Synonyms Direction Genome position Function COG ID
yfmG
+ 820867..822330 COG1262S

Operon evidence: Northern blotting
Reference: BSORF, Genbank D86417

Promoters

No Data

Terminator

Terminator sequence Absolute position Position from stop codon Free energy [kcal/mol] Downstream of
TTCAGCTTGTAGAAAAAACAATGTTTTTTCTACAAGATTTTATTTTAAATGC
     >>>>>>>>>>>>>>   <<<<<<<<<<<<<<
822387..822417
57..87
-19.2
yfmG
